Quinoline degradation: steps and enzymes across species

Class: Xenobiotic degradation. Curated in 1 organisms.

Members:
- Quinoline 2-oxidoreductase alpha chain (EC 1.3.99.17), 1 protein: quinoline + A + H2O = quinolin-2(1H)-one + AH2
- Quinoline 2-oxidoreductase beta chain (EC 1.3.99.17), 1 protein: quinoline + A + H2O = quinolin-2(1H)-one + AH2
- Quinoline 2-oxidoreductase gamma chain (EC 1.3.99.17), 1 protein: quinoline + A + H2O = quinolin-2(1H)-one + AH2
